PKDCC (Homo sapiens): relations recorded in Comparative Toxicogenomics Database
Pathway Commons computed the links between genes from records about chemicals. Many just mean that two genes share a chemical or a treatment in the cited papers.

PKDCC has its expression controlled by INS [PMID 28628672]; NOG [PMID 27188386].
PKDCC is affected by 17beta-estradiol [PMID 36828454]; 2,3,7,8-tetrachlorodibenzodioxine [PMID 19770486, 21215274, 21632981, 32109520]; 3-isobutyl-1-methyl-7H-xanthine [PMID 28628672]; 5-aza-2'-deoxycytidine [PMID 23300844]; Copper [PMID 20971185]; Delta(9)-tetrahydrocannabinol [PMID 29691375]; N(alpha)-methyl-L-tryptophan [PMID 31054353]; Resveratrol [PMID 23557933]; S-(1,2-dichlorovinyl)-L-cysteine [PMID 35811015]; acetaldehyde [PMID 23416264]; all-trans-retinoic acid [PMID 21934132]; belinostat [PMID 26272509, 27188386]; benzo[a]pyrene [PMID 27901495]; benzo[e]pyrene [PMID 30157460]; bisphenol A [PMID 25181051, 29275510, 30816183, 30951980, 31601247, 34947998 and 1 more]; butanal [PMID 26079696]; cadmium atom [PMID 24376830, 35301059]; cisplatin [PMID 23300844]; cyclosporin A [PMID 25562108]; dexamethasone [PMID 28628672]; diethylstilbestrol [PMID 19371625]; dioxygen [PMID 24236059]; dorsomorphin [PMID 27188386]; doxorubicin [PMID 29803840]; entinostat [PMID 26272509, 27188386].
PKDCC is affected by gold molecular entity [PMID 34973136]; indometacin [PMID 28628672]; irinotecan [PMID 20185912]; iron dichloride [PMID 35984750]; lipopolysaccharide [PMID 35811015]; methapyrilene [PMID 30157460]; methylmercury chloride [PMID 23179753, 26272509, 27188386]; panobinostat [PMID 26272509, 27188386]; phenylmercury acetate [PMID 26272509, 27188386]; quercetin [PMID 21632981]; silicon dioxide [PMID 25895662]; sulforaphane [PMID 31838189]; trichostatin A [PMID 26272509, 27188386]; valproic acid [PMID 23179753, 26272509, 27188386, 28001369, 37505509]; vorinostat [PMID 26272509, 27188386]; zearalenone [PMID 36828454].